ATG4B (Homo sapiens): relations recorded in Comparative Toxicogenomics Database
Gene-to-gene relations here were derived automatically, often by joining two papers through a shared chemical. They need not mean that one gene acts on the other.

ATG4B controls expression of HK2; LDHA; MTOR; PKM; SLC16A1; SLC2A1.
ATG4B has its state changed by OGA.
ATG4B is affected by (-)-anisomycin [PMID 27629431]; 2-deoxy-D-glucose [PMID 26079942]; 2-methylcholine [PMID 21179406]; 2-palmitoylglycerol [PMID 37199045]; 4-phenylbutyric acid [PMID 36640941]; Arsenic [PMID 25304211]; FR900359 [PMID 37730182]; N(alpha)-methyl-L-tryptophan [PMID 31054353]; acrolein [PMID 32699268]; alpha-pinene [PMID 32699268]; aristolochic acid A [PMID 33212167]; arsenite(3-) [PMID 31546213, 34929507]; curcumin [PMID 36640941]; deoxynivalenol [PMID 31863870]; dinitrogen [PMID 27629431]; doxorubicin [PMID 29803840]; enzyme inhibitor [PMID 23301498]; iron dichloride [PMID 35984750]; ivermectin [PMID 32959892]; methotrexate [PMID 21678067]; ozone [PMID 32699268]; paracetamol [PMID 29067470]; silicon dioxide [PMID 25351596]; sirolimus [PMID 36336208]; tert-butyl hydroperoxide [PMID 15336504].
ATG4B is affected by tunicamycin [PMID 36640941]; urethane [PMID 28818685]; valproic acid [PMID 29154799]; volatile organic compound [PMID 32699268].
ATG4B is in a complex with ATF4.